Possible Homo sapiens genes, matched automatically to the figure's text: CAMK2G, CBX6, KIF3C, CDK13, NTRK2, NLN, GLRB, FTO, MAPT, USP34, STX12, PTEN, VAMP2, PFN2, SSBP2, CDR2, PREPL, PPP2R1A, USP2, NICN1

Caption: Network images of FTO and candidates genes. Coxpresdb (a) extracts expression data from affymetrix gene-chip arrays (human genome u133 plus 2.0 array and mouse genome 430 2.0 array) run on 3749 human and 2226 mouse samples []. The FunCoup database (b) integrates heterogenous data from 51 unique datasets, containing information on mRNA co-expression, protein-protein interaction, sub-cellular location etc., and uses Bayesian statistics to generate a probabilistic score for functional coupling between genes [].
Paper: Functional coupling analysis suggests link between the obesity gene FTO and the BDNF-NTRK2 signaling pathway. Mathias Rask-Andersen, et al. BMC Neurosci. 2011;12:117-117. PMC3248879, F1
Pathway figure: Network images of FTO and candidates genes
